ATP4B: innate immunity interactions
Curated in InnateDB. Organism: Homo sapiens.

ATP4B interacts with CCNDBP1 (physical association). two hybrid, PMID 25416956